Organisms with evidence: Ralstonia pickettii, Ectopseudomonas mendocina
Source: MetaCyc

Steps:
1. toluene + oxygen + NADH + H+ => 4-methylphenol + H2O + NAD+ (EC 1.14.13.236)
   enzyme: toluene 4-monooxygenase [Ralstonia pickettii], encoded by tbuU (Q51940) + tbuA2 (Q51943) + tbuA1 (Q51939) + tbuC (Q6QHB9) + tbuV (Q51942) + tbuB (Q6QHC2); cofactors: binuclear non-heme iron cluster
   enzyme: toluene 4-monooxygenase [Pseudomonas mendocina], encoded by tmoA (Q00456) + tmoB (Q00457) + tmoE (Q00460) + tmoD (Q00459) + tmoC (Q00458) + tmoF (Q03304); cofactors: binuclear non-heme iron cluster

Genes (12): tbuU, tbuA2, tbuA1, tbuC, tbuV, tbuB, tmoA, tmoB, tmoE, tmoD, tmoC, tmoF

The pathway described above is: toluene degradation to 4-methylphenol

Identifier: TOLUENE-DEG-4-OH-PWY
Synonyms: toluene degradationto 4-hydroxytoluene; toluene degradation to p-cresol
Pathway class: Toluene Degradation
Expected taxonomic range: Pseudomonadota
